Possible Homo sapiens genes, matched automatically to the figure's text: TLR4, NLRP3, IL1B, MMP1

Caption: Schematic summary of the inflammatory response-promoting effect of hResistin in inflammatory IVDD. Resistin activates NF-κB and p38 MAPK through TLR4 in IVD cells to express NLRP3, pro-IL-1β and caspase-1. Pro-inflammatory IL-1β induces an inflammatory response through IL-1RI. In this process, hResistin promotes the production and secretion of inflammatory cytokines of IL-1β, IL-6, and IL-8 and ECM-catabolic enzymes of MMP-1, MMP-3, and MMP-13 through the IL-1β pathway.
Paper: Adipokine human Resistin promotes obesity-associated inflammatory intervertebral disc degeneration via pro-inflammatory cytokine cascade activation. Jae Hee Shin, et al. Sci Rep. 2022;12:8936. PMC9142523, F7
Pathway figure: Adipokine human Resistin promotes obesity-associated inflammatory intervertebral disc degeneration via pro-inflammatory cytokine cascade activation
